One subsystem of Goffin2010_L_plantarum_Metabolism (BioModels MODEL1011090000), a genome-scale metabolic model of Lactiplantibacillus plantarum: 24 reactions and 7 genes.

- ATP + Deoxyuridine => ADP + dUMP + H in the cytosol. deoxyuridine kinase ATPDeoxyuridine (EC 2.7.1.145, 2.7.1.21), encoded by lp_2379.
- Deoxyuridine + Phosphate <=> 2 Deoxy D ribose 1 phosphate + Uracil in the cytosol. purine nucleoside phosphatase deoxyuridine (EC 2.4.2.1), encoded by lp_0125.
- Deoxyadenosine + Phosphate <=> 2 Deoxy D ribose 1 phosphate + Adenine in the cytosol. purine nucleoside phosphorylase Deoxyadenosine (EC 2.4.2.1), encoded by lp_0125.
- Deoxyguanosine + Phosphate <=> 2 Deoxy D ribose 1 phosphate + Guanine in the cytosol. purine nucleoside phosphorylase Deoxyguanosine (EC 2.4.2.1), encoded by lp_0125.
- Deoxyinosine + Phosphate <=> 2 Deoxy D ribose 1 phosphate + Hypoxanthine in the cytosol. purine nucleoside phosphorylase Deoxyinosine (EC 2.4.2.1), encoded by lp_0125.
- Inosine + Phosphate <=> Hypoxanthine + alpha D Ribose 1 phosphate in the cytosol. purine nucleoside phosphorylase Inosine (EC 2.4.2.1), encoded by lp_0125.
- Adenosine + Phosphate <=> Adenine + alpha D Ribose 1 phosphate in the cytosol. purine nucleoside phosphorylase Adenosine (EC 2.4.2.1), encoded by lp_0125.
- Guanosine + Phosphate <=> Guanine + alpha D Ribose 1 phosphate in the cytosol. purine nucleoside phosphorylase Guanosine (EC 2.4.2.1), encoded by lp_0125.
- Phosphate + Xanthosine <=> alpha D Ribose 1 phosphate + Xanthine in the cytosol. purine nucleoside phosphorylase Xanthosine (EC 2.4.2.1), encoded by lp_0125.
- ATP + GDP <=> ADP + GTP in the cytosol. nucleoside diphosphate kinase ATPGDP (EC 2.7.4.6), encoded by lp_0242.
- ATP + UDP <=> ADP + UTP in the cytosol. nucleoside diphosphate kinase ATPUDP (EC 2.7.4.6), encoded by lp_0242.
- Reduced thioredoxin + UTP => dUTP + H2O + Oxidized thioredoxin in the cytosol. ribonucleoside triphosphate reductase UTP (EC 1.17.4.2), encoded by lp_2673 or lp_2932.
- ATP + dUDP <=> ADP + dUTP in the cytosol. nucleoside diphosphate kinase ATPdUDP (EC 2.7.4.6), encoded by lp_0242.
- ATP + CDP <=> ADP + CTP in the cytosol. nucleoside diphosphate kinase ATPCDP (EC 2.7.4.6), encoded by lp_0242.
- CTP + Reduced thioredoxin => dCTP + H2O + Oxidized thioredoxin in the cytosol. ribonucleoside triphosphate reductase CTP (EC 1.17.4.2), encoded by lp_2673 or lp_2932.
- ATP + dCDP <=> ADP + dCTP in the cytosol. nucleoside diphosphate kinase ATPdCDP (EC 2.7.4.6), encoded by lp_0242.
- ATP + dTDP <=> ADP + dTTP in the cytosol. nucleoside diphosphate kinase ATPdTDP (EC 2.7.4.6), encoded by lp_0242.
- ATP + dGDP <=> ADP + dGTP in the cytosol. nucleoside diphosphate kinase ATPdGDP (EC 2.7.4.6), encoded by lp_0242.
- ATP + dADP <=> ADP + dATP in the cytosol. nucleoside diphosphate kinase ATPdADP (EC 2.7.4.6), encoded by lp_0242.
- ATP + IDP <=> ADP + ITP in the cytosol. nucleoside diphophate kinase ATPIDP (EC 2.7.4.6), encoded by lp_0242.
- CDP + Reduced thioredoxin => dCDP + H2O + Oxidized thioredoxin in the cytosol. ribonucleoside diphosphate reductase CDP (EC 1.17.4.1), encoded by lp_0692 and lp_0693.
- ATP + Reduced thioredoxin => dATP + H2O + Oxidized thioredoxin in the cytosol. ribonucleoside triphosphate reductase ATP (EC 1.17.4.2), encoded by lp_2673 or lp_2932.
- GTP + Reduced thioredoxin => dGTP + H2O + Oxidized thioredoxin in the cytosol. ribonucleoside triphosphate reductase GTP (EC 1.17.4.2), encoded by lp_2673 or lp_2932.
- ATP + Thymidine => ADP + dTMP + H in the cytosol. thymidine kinase ATPthymidine (EC 2.7.1.21), encoded by lp_2379.

Genes: lp_2379, lp_0125, lp_0242, lp_0692, lp_0693, lp_2673, lp_2932

Subsystem: Nucleotide Salvage Pathways